Activation of the Nrf2/ARE signaling pathway in response to OS in cells and its antioxidant effects
Oxidative Damage Under Microgravity Conditions: Response Mechanisms, Monitoring Methods and Countermeasures on Somatic and Germ Cells. Zekai Chen, et al. Int J Mol Sci. 2025 May;26(10). PMC12111329, F3

Activation of the Nrf2/ARE signaling pathway in response to OS in cells and its antioxidant effects. Nrf2 binds to Kelch-1ike ECH-associated protein 1 (Keap1) in normal physiological conditions. Upon cellular exposure to OS, Nrf2 dissociates from Keap1 and is activated. Activated Nrf2 enters the nucleus and dimerizes with sMaf, and the dimer subsequently binds to the antioxidant response element (ARE), promoting the expression of antioxidant genes in the cell. This leads to a rise in the expression of SOD and GPx in the mitochondria, and CAT in the peroxisome, which work together to counteract intracellular OS. SOD can catabolize O2− into oxygen and H2O2, and the catabolized H2O2 can be further catalyzed by GPx to produce water, or by CAT to water and oxygen, as well

Possible Homo sapiens genes, matched automatically to the figure's text: KEAP1, GABPA, NFE2L2, SOD1, SOD2, SOD3, GPX1, GPX2, GPX3, GPX4, GPX5, GPX6, GPX7, GPX8, CAT, CRAT, GLYAT
